benzyloxycarbonylvalyl-alanyl-aspartyl fluoromethyl ketone
Rattus norvegicus, Comparative Toxicogenomics Database, MeSH C096713

Interactions in context:
- benzyloxycarbonylvalyl-alanyl-aspartyl fluoromethyl ketone inhibits the reaction [deoxynivalenol results in increased expression of CASP3 mRNA] (PMID 34673182)
- benzyloxycarbonylvalyl-alanyl-aspartyl fluoromethyl ketone inhibits the reaction [deoxynivalenol results in increased expression of CASP3 protein] (PMID 34673182)
- benzyloxycarbonylvalyl-alanyl-aspartyl fluoromethyl ketone inhibits the reaction [maduramicin results in increased cleavage of CASP3 protein] (PMID 29047155)
- benzyloxycarbonylvalyl-alanyl-aspartyl fluoromethyl ketone inhibits the reaction [deoxynivalenol results in increased expression of CASP8 mRNA] (PMID 34673182)
- benzyloxycarbonylvalyl-alanyl-aspartyl fluoromethyl ketone inhibits the reaction [deoxynivalenol results in increased expression of CASP9 mRNA] (PMID 34673182)
- benzyloxycarbonylvalyl-alanyl-aspartyl fluoromethyl ketone inhibits the reaction [deoxynivalenol results in decreased expression of GH1 mRNA] (PMID 34673182)
- benzyloxycarbonylvalyl-alanyl-aspartyl fluoromethyl ketone inhibits the reaction [maduramicin results in increased cleavage of PARP1 protein] (PMID 29047155)
- benzyloxycarbonylvalyl-alanyl-aspartyl fluoromethyl ketone inhibits the reaction [regorafenib results in increased cleavage of PARP1 protein] (PMID 39348200)

Effects on cell and tissue processes:
- benzyloxycarbonylvalyl-alanyl-aspartyl fluoromethyl ketone inhibits the reaction [deoxynivalenol results in increased apoptotic process], in Pituitary Gland, Cell Line, Tumor (PMID 34673182)
- benzyloxycarbonylvalyl-alanyl-aspartyl fluoromethyl ketone inhibits the reaction [[lead acetate results in increased abundance of Lead] which results in decreased cellular metabolic process], in Choroid Plexus, Epithelial Cells, Cell Line, Transformed (PMID 36642386)
- benzyloxycarbonylvalyl-alanyl-aspartyl fluoromethyl ketone inhibits the reaction [Chlorpyrifos results in increased cellular response to DNA damage stimulus], in Fetus, Mesencephalon, Dopaminergic Neurons, Cell Line, Transformed (PMID 29859868)
- benzyloxycarbonylvalyl-alanyl-aspartyl fluoromethyl ketone inhibits the reaction [[sodium arsenite results in increased abundance of Arsenic] which results in decreased learning], in Hippocampus, Neurons (PMID 35993674)
- benzyloxycarbonylvalyl-alanyl-aspartyl fluoromethyl ketone inhibits the reaction [[sodium arsenite results in increased abundance of Arsenic] which results in decreased memory], in Hippocampus, Neurons (PMID 35993674)
- benzyloxycarbonylvalyl-alanyl-aspartyl fluoromethyl ketone inhibits the reaction [deoxynivalenol results in decreased mitochondrion organization], in Pituitary Gland, Cell Line, Tumor, Mitochondria (PMID 34673182)
- [benzyloxycarbonylvalyl-alanyl-aspartyl fluoromethyl ketone affects the susceptibility to N-(oxo-5,6-dihydrophenanthridin-2-yl)-N,N-dimethylacetamide hydrochloride] inhibits the reaction [Oxygen deficiency results in increased positive regulation of apoptotic DNA fragmentation], in Myoblasts, Cardiac, Cell Line (PMID 17131054)
- benzyloxycarbonylvalyl-alanyl-aspartyl fluoromethyl ketone inhibits the reaction [Hydrogen Peroxide results in increased positive regulation of apoptotic DNA fragmentation], in Oligodendrocyte Precursor Cells, Cells, Cultured (PMID 15228596)
- benzyloxycarbonylvalyl-alanyl-aspartyl fluoromethyl ketone inhibits the reaction [Hydrogen Peroxide results in increased positive regulation of cytolysis], in Oligodendroglia, Cells, Cultured (PMID 15228596)
- benzyloxycarbonylvalyl-alanyl-aspartyl fluoromethyl ketone inhibits the reaction [Hydrogen Peroxide results in increased positive regulation of cytolysis], in Oligodendrocyte Precursor Cells, Cells, Cultured (PMID 15228596)
- benzyloxycarbonylvalyl-alanyl-aspartyl fluoromethyl ketone promotes the reaction [N-(oxo-5,6-dihydrophenanthridin-2-yl)-N,N-dimethylacetamide hydrochloride inhibits the reaction [Hydrogen Peroxide results in increased positive regulation of cytolysis]], in Oligodendroglia, Cells, Cultured (PMID 15228596)
- benzyloxycarbonylvalyl-alanyl-aspartyl fluoromethyl ketone promotes the reaction [N-(oxo-5,6-dihydrophenanthridin-2-yl)-N,N-dimethylacetamide hydrochloride inhibits the reaction [Hydrogen Peroxide results in increased positive regulation of cytolysis]], in Oligodendrocyte Precursor Cells, Cells, Cultured (PMID 15228596)
- benzyloxycarbonylvalyl-alanyl-aspartyl fluoromethyl ketone inhibits the reaction [3,5-dihydroxyphenylglycine inhibits the reaction [[Oxygen deficiency co-treated with Glucose deficiency] results in increased positive regulation of neuron death]], in CA1 Region, Hippocampal (PMID 22639866)
- benzyloxycarbonylvalyl-alanyl-aspartyl fluoromethyl ketone inhibits the reaction [N-Methylaspartate inhibits the reaction [[Oxygen deficiency co-treated with Glucose deficiency] results in increased positive regulation of neuron death]], in CA1 Region, Hippocampal (PMID 22639866)
